EC 4.1.1.9: malonyl-CoA decarboxylase (BRENDA) (part 1 of 7)
Reaction: malonyl-CoA = acetyl-CoA + CO2
Class: Lyases > Carbon-carbon lyases > Carboxy-lyases
Synonyms: Decarboxylase, malonyl coenzyme A, Malonyl coenzyme A decarboxylase, Malonyl-CoA decarboxylase, MCD, Acyl-CoA: malonate CoA transferase/malonyl-CoA decarboxylase, hMCD, malonyl CoA decarboxylase, malonyl-CoA decarboxylase/acetyltransferase, MLYCD, malonyl-coenzyme A decarboxylase
BRENDA pathways: acetyl CoA biosynthesis; propionate fermentation
KEGG pathways: Propanoate metabolism; beta-Alanine metabolism
MetaCyc pathways: conversion of succinate to propanoate; curacin A biosynthesis; tetracenomycin C biosynthesis

Protein:
- Rattus norvegicus, Bos taurus, Anser sp., Saccharomyces cerevisiae, Aix sponsa, Anas platyrhynchos, Anser domesticus, Branta leucopsis, Cairina moschata, Mycobacterium tuberculosis, Mycobacterium tuberculosis H37Ra / ATCC 25177, Pseudomonas fluorescens, Saccharopolyspora erythraea, Citrobacter koseri, Pseudomonas putida, Rhizobium leguminosarum, Homo sapiens, Mus musculus, Rhodopseudomonas palustris [Scholte 1969, Landriscina 1971, Scholte 1973, Koeppen 1974, Buckner 1976, Kresze 1977, Kim 1978a, Kim 1978b, Kim 1978c, Kim 1979, Kim 1980, Kolattukudy 1981, Kawaguchi 1982, Hunaiti 1984, Kolattukudy 1987, Courchesne-Smith 1992, Hsieh 1994, Dyck 1998, Jang 1989, Dickson 1994, Svoronos 1988, Janssen 1992, Chohnan 1998, Dyck 2000, An 1999]
- further papers [Lee 2002, Mulder 2001, Zhou 2004, Kuhl 2006, Wang 2007, Patel 2007, Wallace 2007, Kim 2006, Cheng 2006a, Cheng 2006b, Nam 2006, Lo 2008, Saggerson 2008, Ussher 2008, Koves 2008, Lopez 2008, Bouzakri 2008, Lane 2008, Pimenta 2008, Li 2008, Yatscoff 2008, Singh 2009, Zhou 2009, Robbel 2011, Tang 2010]
- further papers [Samokhvalov 2012, Froese 2013]
- Wistar rat; Rattus norvegicus [Voilley 1999]
- bifunctional enzyme; Pseudomonas putida [Takamura 1981]
- enzyme has malonyl-CoA:acetate CoA transferase activity, acetylCoA:malonate CoA transferase and malonyl-CoA decarboxylase activity; Acinetobacter calcoaceticus [Byun 1997]
- fenofibrate-fed Otsuka Long-Evans Tokushima fatty rats; Rattus norvegicus [Lee 2004]
- male 6-months-old Fisher 344 rats; Rattus norvegicus [Kerner 2002]
- male Harlan Sprague-Dawley rats; Rattus norvegicus [Saha 2000]
- male Sprague-Dawley rats, dietary manipulated; Rattus norvegicus [Young 2001]
- male Sprague-Dawley rats, streptozotocin diabetic rats perfused in the presence or absence of insulin, under either diabetic or control conditions; Rattus norvegicus [Sakamoto 2000]
- male, normal and with malonic aciduria; Homo sapiens [Gao 1999]
- mice lacking peroxisome proliferator-activated receptor alpha and age-matched wild-type Sv/129 mice; Mus musculus [Campbell 2002]
- Avi_5372 (B9K0V9); Agrobacterium vitis [Froese 2013]
- matA (Q1LJK6); Cupriavidus metallidurans, Cupriavidus metallidurans CH34 [Froese 2013]
- matA (Q9ZIP6) (bv. trifolii); Rhizobium leguminosarum [Jung 2003]
- MLYCD (O95822); Homo sapiens [Aparicio 2013, Froese 2013, Hwang 2015, Jagdale 2017, Ling 2016]
- MLYCD (O95822) (gene MLYCD); Homo sapiens [Polinati 2015]
- Mlycd (Q920F5); Rattus norvegicus [Wu 2014]
- Mlycd (Q99J39); Mus musculus [Rodriguez 2014, Ussher 2016]

Reaction and mechanism:
- malonyl-CoA = acetyl-CoA + CO2 (stereospecific reaction, replacement of the carboxyl group by hydrogen occurs with retention of configuration); Anser sp. [Kim 1980]
- malonyl-CoA = acetyl-CoA + CO2 half-of-the-sites reaction mechanism, overview; Homo sapiens [Aparicio 2013]

Natural substrates and products:
- MCD expression plays a key reciprocal role in the balance between lipid and glucose metabolism, MCD silencing increases glucose uptake in myotubes; Homo sapiens [Bouzakri 2008]
- MCD is an inhibitor of carnitine palmitoyl-CoA transferase-1; Mus musculus [Lane 2008]
- Malonyl-CoA -> ?; Anser sp. [Jang 1989]
- Malonyl-CoA -> ? (decarboxylase provides propionyl-CoA for erythromycin synthesis probably via decarboxylation of methylmalonyl-CoA derived from succinyl-CoA); Saccharopolyspora erythraea [Hsieh 1994]
- Malonyl-CoA -> ? (decarboxylates malonyl-CoA generated by propionyl-CoA carboxylase and thus protects mitochondrial enzymes susceptible to inhibition by malonyl-CoA); Rattus norvegicus [Kim 1978a]
- Malonyl-CoA -> ? (discussion of the probable role of the enzyme in the regulation of lipid metabolism, especially branched-chain fatty acid synthesis); Anser sp. [Buckner 1976]
- Malonyl-CoA -> ? (heart enzyme has an important role in regulating fatty acid oxidation rates); Rattus norvegicus [Dyck 1998]
- Malonyl-CoA -> ? (malonyl-decarboxylase activity is induced by treatment of fatty acid synthetase with iodoacetamide); Saccharomyces cerevisiae [Kresze 1977]
- Malonyl-CoA -> ? (the decarboxylase gene transcript levels show the developmental changes expected from the proposed role for this enzyme in the production of the secretory lipid of the uropygial glands); Anser sp. [Kolattukudy 1987]
- Malonyl-CoA -> ? (the increase and decrease in the decarboxylase correlates with the rate of production of erythromycin, suggesting a possible role for this enzyme in the antibiotic production); Saccharopolyspora erythraea [Hunaiti 1984]
- Malonyl-CoA -> ? (the main physiological role is thought to be the stabilization of malonyl-CoA levels which change very little with brain growth); Rattus norvegicus [Dickson 1994]
- Malonyl-CoA -> Acetyl-CoA + CO2; Homo sapiens, Mus musculus, Rattus norvegicus [Mulder 2001, Gao 1999, Polinati 2015, Aparicio 2013, Rodriguez 2014, Wu 2014, Ussher 2016, Jagdale 2017, Ling 2016]
- Malonyl-CoA -> Acetyl-CoA + CO2 (control of malonyl-CoA concentration); Rattus norvegicus [Saha 2000]
- Malonyl-CoA -> Acetyl-CoA + CO2 (degradation of malonyl-CoA, MCD is regulated both transcriptionally and posttranscriptionally, fatty acids induce MCD gene expression); Rattus norvegicus [Young 2001]
- Malonyl-CoA -> Acetyl-CoA + CO2 (fatty-acid metabolism); Rhizobium leguminosarum [Jung 2003]
- Malonyl-CoA -> Acetyl-CoA + CO2 (important role in the regulation of malonyl-CoA concentration, role in the regulation of fatty-acid oxidation, may play a role in lipid catabolism by peroxisomal-proliferator-activated receptor alpha, which transcriptionally regulates the MCD gene); Rattus norvegicus [Lee 2004]
- Malonyl-CoA -> Acetyl-CoA + CO2 (involved in the control of fatty acid oxidation, contributes to the high fatty acid oxidation rates in the diabetic heart); Rattus norvegicus [Sakamoto 2000]
- Malonyl-CoA -> Acetyl-CoA + CO2 (main route for the disposal of malonyl-CoA, the key metabolite in the regulation of mitochondrial fatty acid oxidation); Rattus norvegicus [Kerner 2002]
- Malonyl-CoA -> Acetyl-CoA + CO2 (malonate metabolism); Rhizobium leguminosarum [An 1999]
- Malonyl-CoA -> Acetyl-CoA + CO2 (malonyl-CoA degradation, transcriptional control of MCD by peroxisome proliferator-activated receptor alpha, involved in the regulation of fatty acid oxidation); Mus musculus [Campbell 2002]
- Malonyl-CoA -> Acetyl-CoA + CO2 (may be implicated in the regulation of lipid metabolism and other cellular functions, involved in the regulation of the cellular malonyl-CoA level, may play an essential role in regulating energy utilization in response to various nutritional changes and/or pathological states); Rattus norvegicus [Lee 2002]
- Malonyl-CoA -> Acetyl-CoA + CO2 (plays a critical role in fatty-acid metabolism, precursor hMCD plays a role in the regulation of the cytosolic malonyl-CoA level in cells); Homo sapiens [Zhou 2004]
- Malonyl-CoA -> Acetyl-CoA + CO2 (role in detoxification by preventing malonyl-CoA accumulation catalysed by propionyl -CoA carboxylase, in pancreatic beta cells MCD might act as an off signal for insulin release); Rattus norvegicus [Voilley 1999]
- Malonyl-CoA => Acetyl-CoA + CO2; Homo sapiens [Hwang 2015]
- Malonyl-CoA; comment, then products: important role in regulating fatty acid metabolism, involved in the control of cellular malonyl-CoA levels, may play an essential role in regulating energy utilization in the liver by regulating malonyl-CoA levels in response to various nutritional or pathological states, MCD regulation from liver Acetyl-CoA + CO2; Rattus norvegicus [Dyck 2000]

Substrates and products:
- docking analysis of the enzyme onto peroxin 5. modeling, overview; products: (not stated); Homo sapiens [Aparicio 2013]
- Malonyl-CoA -> Acetyl-CoA + CO2; Rattus norvegicus, Bos taurus, Anser sp., Saccharomyces cerevisiae, Anas platyrhynchos, Anser domesticus, Branta leucopsis, Cairina moschata, Aix sponsa, Pseudomonas fluorescens, Mycobacterium tuberculosis, Mycobacterium tuberculosis H37Ra / ATCC 25177, Saccharopolyspora erythraea, Pseudomonas putida, Pseudomonas putida IAM 1177, Citrobacter koseri, Acinetobacter calcoaceticus, Rhizobium leguminosarum, Mus musculus, Homo sapiens, Rhodopseudomonas palustris, Agrobacterium vitis, Cupriavidus metallidurans, Cupriavidus metallidurans CH34 [Scholte 1969, Landriscina 1971, Scholte 1973, Koeppen 1974, Buckner 1976, Kresze 1977, Kim 1978a, Kim 1978b, Kim 1978c, Kim 1979, Kim 1980, Kolattukudy 1981, Kawaguchi 1982, Hunaiti 1984, Kolattukudy 1987, Courchesne-Smith 1992, Hsieh 1994, Dyck 1998, Jang 1989, Dickson 1994, Svoronos 1988, Takamura 1981, Janssen 1992, Chohnan 1998, Byun 1997]
- Malonyl-CoA -> Acetyl-CoA + CO2; further papers [Jung 2003, Young 2001, Sakamoto 2000, Kerner 2002, Voilley 1999, Dyck 2000, Lee 2004, Saha 2000, Campbell 2002, Zhou 2004, Kuhl 2006, Wang 2007, Patel 2007, Wallace 2007, Kim 2006, Cheng 2006b, Nam 2006, Saggerson 2008, Ussher 2008, Bouzakri 2008, Lane 2008, Pimenta 2008, Li 2008, Yatscoff 2008, Singh 2009]
- Malonyl-CoA -> Acetyl-CoA + CO2; further papers [Zhou 2009, Robbel 2011, Tang 2010, Aparicio 2013, Froese 2013]
- Malonyl-CoA -> Acetyl-CoA + CO2 (MCD degrades the natural CPT1 inhibitor malonyl-CoA and thereby facilitates fatty acid import into mitochondria); Mus musculus [Koves 2008]
- Malonyl-CoA -> Acetyl-CoA + CO2 (high affinity for malonyl-CoA); Rattus norvegicus [Lee 2002]
- Malonyl-CoA -> Acetyl-CoA + CO2 (primary substrate, higher specific activity than with methylmalonyl-CoA as substrate, Cys-214 is located at or near the active site and plays a critical role in catalysis); Rhizobium leguminosarum [An 1999]
- Malonyl-CoA <=> Acetyl-CoA + CO2; Homo sapiens [Lopez 2008]
- Malonyl-CoA => Acetyl-CoA + CO2; Homo sapiens [Cheng 2006a, Lo 2008]
- Malonyl-CoA important role in regulating fatty acid metabolism, involved in the control of cellular malonyl-CoA levels, may play an essential role in regulating energy utilization in the liver by regulating malonyl-CoA levels in response to various nutritional or pathological states, MCD regulation from liver; products: Acetyl-CoA + CO2; Rattus norvegicus [Dyck 2000]
- methylmalonyl-CoA -> propionyl-CoA + CO2; Pseudomonas putida, Pseudomonas putida IAM 1177 [Takamura 1981]
- methylmalonyl-CoA -> propionyl-CoA + CO2 (at 5% of the activity with malonyl-CoA); Mycobacterium tuberculosis, Mycobacterium tuberculosis H37Ra / ATCC 25177 [Kim 1979]
- methylmalonyl-CoA -> propionyl-CoA + CO2 (at less than 7% of the activity with malonyl-CoA); Anser sp. [Buckner 1976]
- methylmalonyl-CoA -> propionyl-CoA + CO2 (no reaction); Rattus norvegicus [Kim 1978a]
- methylmalonyl-CoA -> propionyl-CoA + CO2 (specific activity is 0.1% that of malonyl-CoA decarboxylation); Rhizobium leguminosarum [An 1999]
- methylmalonyl-CoA -> propionyl-CoA + CO2 (the (R)-isomer is decarboxylated at 3% of the rate observed with malonyl-CoA, the (S)-isomer is not a substrate); Saccharopolyspora erythraea [Hunaiti 1984]
- N-hydroxy-L-ornithine + malonyl-CoA -> delta-N-acetyl-delta-N-hydroxy-L-ornithine + coenzyme A + CO2 (acetylation of the delta-amino functionality of N-hydroxy-L-ornithine is mediated by the bifunctional malonyl-CoA decarboxylase/acetyltransferase Mcd); Saccharopolyspora erythraea [Robbel 2011]

Cofactors:
- no cofactor requirement; Homo sapiens [Zhou 2004]

Metals and ions:
- no metal ion participation; Anser sp. [Buckner 1976]
- no requirement of divalent metal ions; Homo sapiens [Zhou 2004]

Activators (+):
- gastrocnemius contraction activates MCD, reversed by protein phosphatase A or by omitting phosphatase inhibitors from assay mixture, increase of MCD activity after skeletal muscle contraction is likely due to its phosphorylation by AMP-activated protein kinase; Rattus norvegicus [Saha 2000]
- high-fat feeding, fasting and streptozotocin-induced diabetes increase the plasma concentration of nonesterified fatty acids, with a concomitant increase in both heart and skeletal muscle MCD mRNA; Rattus norvegicus [Young 2001]
- peroxisomal-proliferator-activated receptor alpha activates transcription of hepatic MCD gene by binding of peroxisomal-proliferator-activated receptor alpha/retinoid X receptor alpha on two PPRE sites, WY14643-treated H4IIE hepatoma cells show increased MCD mRNA expression; Rattus norvegicus [Lee 2004]
- there is an age-dependent increase in expression of MCD manifesting maturation of fatty acid metabolism in the newborn human heart; Homo sapiens [Yatscoff 2008]
- 5-aminoimidazole-4-carboxamide-1-beta-D-ribofuranoside (AMP-activated protein kinase activator, 2fold activation of MCD in extensor digitorum longus, reversed by protein phosphatase A); Rattus norvegicus [Saha 2000]
- Alkaline phosphatase treatment with alkaline phosphatase enhances MCD activity suggesting phosphorylation-related control of enzyme; Rattus norvegicus [Dyck 2000]
- AMP-activated potein kinase (AMP-activated potein kinase activates MCD by phosphorylation); Homo sapiens [Lopez 2008]
- DL-carnitine (stimulates); Bos taurus [Scholte 1973]
- fatty acid (increases MCD expression in heart and skeletal muscle); Rattus norvegicus [Young 2001]
- fenofibrate (increases hepatic mRNA expression and MCD activity); Rattus norvegicus [Lee 2004]
- iodoacetamide (malonyl-decarboxylase activity is induced by treatment of fatty acid synthetase with iodoacetamide); Saccharomyces cerevisiae [Kresze 1977]
- iodoacetamide (treatment of fatty acid synthetase with iodoacetamide induces malonyl-CoA decarboxylase activity and impairs the synthetase activity); Saccharomyces cerevisiae [Kawaguchi 1982]
- MCD activity is elevated under conditions in which hepatic fatty acid oxidation is known to increase, such as streptozotocin-induced diabetes or following a 48 h fast, 2fold increase in expression in streptozotocin-diabetic rats compared with controls; Rattus norvegicus [Dyck 2000]
- palmitate (the activity of MCD elicits a dose-dependent increase (between 25% and 60%) in cells exposed to increasing concentrations of palmitate (0.1-0.8 mM)); Rattus norvegicus [Pimenta 2008]
- phosphate (activates); Bos taurus [Scholte 1973]
- WY-14643 (specifically stimulates the peroxisome proliferator-activated receptor-alpha increasing MCD expression and activity in heart and skeletal muscle); Rattus norvegicus [Young 2001]

References:
[Scholte 1969] Scholte, H.R. The intracellular and intramitochondrial distribution of malonyl-CoA decarboxylase and propionyl-CoA carboxylase in rat liver (1969), Biochim. Biophys. Acta, 178, 137-141.
[Landriscina 1971] Landriscina, C.; Gnoni, G.V.; Quagliariello, E. Properties of malonyl-CoA decarboxylase and its relation with malonyl-CoA incorporation into fatty acids by rat liver mitochondria (1971), Eur. J. Biochem., 19, 573-580.
[Scholte 1973] Scholte, H.R. Liver malonyl-CoA decarboxylase (1973), Biochim. Biophys. Acta, 309, 457-465.
[Koeppen 1974] Koeppen, A.H.; Mitzen, E.J.; Ammoumi, A.A. Malonate metabolism in rat brain mitochondria (1974), Biochemistry, 13, 3589-3595.
[Buckner 1976] Buckner, J.S.; Kolattukudy, P.E.; Poulose, A.J. Purification and properties of malonyl-coenzyme A decarboxylase, a regulatory enzyme from the uropygial gland of goose (1976), Arch. Biochem. Biophys., 177, 539-551.
[Kresze 1977] Kresze, G.B.; Steber, L.; Oesterhelt, D.; Lynen, F. Reaction of fatty acid synthetase with iodoacetamide. 3. Malonyl-coenzyme A decarboxylase as product of the reaction of fatty acid synthetase with iodoacetamide (1977), Eur. J. Biochem., 79, 191-199.
[Kim 1978a] Kim, Y.S.; Kolattukudy, P.E. Purification and properties of malonyl-CoA decarboxylase from rat liver mitochondria and its immunological comparison with the enzymes from rat brain, heart, and mammary gland (1978), Arch. Biochem. Biophys., 190, 234-246.
[Kim 1978b] Kim, Y.S.; Kolattukudy, P.E. Malonyl-CoA decarboxylase from the uropygial gland of waterfowl: purification, properties, immunological comparison, and role in regulating the synthesis of multimethyl-branched fatty acids (1978), Arch. Biochem. Biophys., 190, 585-597.
[Kim 1978c] Kim, Y.S.; Kolattukudy, P.E. Malonyl-CoA decarboxylase from the mammary gland of lactating rat. Purification, properties and subcellular localization (1978), Biochim. Biophys. Acta, 531, 187-196.
[Kim 1979] Kim, Y.S.; Kolattukudy, P.E.; Boos, A. Malonyl-CoA decarboxylase from Mycobacterium tuberculosis and Pseudomonas fluorescence (1979), Arch. Biochem. Biophys., 196, 543-551.
[Kim 1980] Kim, Y.S.; Kolattukudy, P.E. Stereospecificity of malonyl-CoA decarboxylase, acetyl-CoA carboxylase, and fatty acid synthetase from uropygial gland of goose (1980), J. Biol. Chem., 255, 686-689.
[Kolattukudy 1981] Kolattukudy, P.E.; Poulose, A.J.; Kim, Y.S. Malonyl-CoA decarboxylase from avian, mammalian, and microbial sources (1981), Methods Enzymol., 71, 150-163.
[Kawaguchi 1982] Kawaguchi, A.; Tomoda, H.; Nozoe, S.; Omura, S.; Okuda, S. Mechanism of action of cerulenin on fatty acid synthetase. Effect of cerulenin on iodoacetamide-induced malonyl-CoA decarboxylase (1982), J. Biochem., 92, 7-12.
[Hunaiti 1984] Hunaiti, A.R.; Kolattukudy, P.E. Malonyl-CoA decarboxylase from Streptomyces erythreus: purification, properties, and possible role in the production of erythromycin (1984), Arch. Biochem. Biophys., 229, 426-439.
[Kolattukudy 1987] Kolattukudy, P.E.; Rogers, L.M.; Poulose, A.J.; Jang, S.H.; Kim, Y.S.; Cheesbrough, T.M.; Liggitt, D.H. Developmental pattern of the expression of malonyl-CoA decarboxylase gene and the production of unique lipids in the goose uropygial glands (1987), Arch. Biochem. Biophys., 256, 446-454.
[Courchesne-Smith 1992] Courchesne-Smith, C.; Jang, S.H.; Shi, Q.; DeWille, J.; Sasaki, G.; Kolattukudy, P.E. Cytoplasmic accumulation of a normally mitochondrial malonyl decarboxylase by the use of an alternate transcription site (1992), Arch. Biochem. Biophys., 298, 576-586.
[Hsieh 1994] Hsieh, Y.J.; Kolattukudy, P.E. Inhibition of erythromycin synthesis by disruption of malonyl-coenzyme A decarboxylase gene eryM in Saccharopolyspora erythraea (1994), J. Bacteriol., 176, 714-724.
[Dyck 1998] Dyck, J.R.B.; Barr, A.J.; Barr, R.L.; Kolattukudy, P.E.; Lopaschuk, G.D. Characterization of cardiac malonyl-CoA decarboxylase and its putative role in regulating fatty acid oxidation (1998), Am. J. Physiol., 275, H2122-H2124.
[Jang 1989] Jang, S.H.; Cheesbrough, T.M.; Kolattukudy, P.E. Molecular cloning, nucleotide sequence, and tissue distribution of malonyl-CoA decarboxylase (1989), J. Biol. Chem., 264, 3500-3505.
[Dickson 1994] Dickson, A.C.; McEvoy, J.A.; Koeppen, A.H. The cellular localization of malonyl-coenzyme A decarboxylase in rat brain (1994), Neurochem. Res., 19, 1271-1276.
[Svoronos 1988] Svoronos, S.; Kumar, S. Decarboxylation of malonyl-CoA by lactating bovine mammary fatty acid synthase (1988), Comp. Biochem. Physiol. B, 90, 179-185.
[Takamura 1981] Takamura, Y.; Kitayama, Y. Purification and some properties of malonate decarboxylase from Pseudomonas ovalis: an oligomeric enzyme with bifunctional properties (1981), Biochem. Int., 3, 483-491.
[Janssen 1992] Janssen, P.H.; Harfoot, C.G. Anaerobic malonate decarboxylation by Citrobacter diversus. Growth and metabolic studies, and evidence of ATP formation (1992), Arch. Microbiol., 157, 471-474.
[Chohnan 1998] Chohnan, S.; Fujio, T.; Takaki, T.; Yonekura, M.; Nishihara, H.; Takamura, Y. Malonate decarboxylase of Pseudomonas putida is composed of five subunits (1998), FEMS Microbiol. Lett., 169, 37-43.
[Byun 1997] Byun, H.S.; Kim, Y.S. CoA transferase and malonyl-CoA decarboxylase activity of malonate decarboxylase from Acinetobacter calcoaceticus (1997), J. Biochem. Mol. Biol., 30, 246-252.
[Jung 2003] Jung, J.S.; Baek, D.J.; Lee, G.Y.; Kim, Y.S.; Oh, B.H. Crystallization and preliminary X-ray crystallographic analysis of malonyl-CoA decarboxylase from Rhizobium leguminosarum bv. trifolii (2003), Acta Crystallogr. Sect. D, 59, 166-167.
[Young 2001] Young, M.E.; Goodwin, G.W.; Ying, J.; Guthrie, P.; Wilson, C.R.; Laws, F.A.; Taegtmeyer, H. Regulation of cardiac and skeletal muscle malonyl-CoA decarboxylase by fatty acids (2001), Am. J. Physiol. Endocrinol. Metab., 280, E471-479.
[Sakamoto 2000] Sakamoto, J.; Barr, R.L.; Kavanagh, K.M.; Lopaschuk, G.D. Contribution of malonyl-CoA decarboxylase to the high fatty acid oxidation rates seen in the diabetic heart (2000), Am. J. Physiol. Heart Circ. Physiol., 278, H1196-1204.
[Kerner 2002] Kerner, J.; Hoppel, C.L. Radiochemical malonyl-CoA decarboxylase assay: activity and subcellular distribution in heart and skeletal muscle (2002), Anal. Biochem., 306, 283-289.
[Voilley 1999] Voilley, N.; Roduit, R.; Vicaretti, R.; Bonny, C.; Waeber, G.; Dyck, J.R.B.; Lopaschuk, G.D.; Prentki, M. Cloning and expression of rat pancreatic beta-cell malonyl-CoA decarboxylase (1999), Biochem. J., 340, 213-217.
[Dyck 2000] Dyck, J.R.B.; Berthiaume, L.G.; Thomas, P.D.; Kantor, P.F.; Barr, A.J.; Barr, R.; Singh, D.; Hopkins, T.A.; Voilley, N.; Prentki, M.; Lopaschuk, G.D. Characterization of rat liver malonyl-CoA decarboxylase and the study of its role in regulating fatty acid metabolism (2000), Biochem. J., 350, 599-608.
[Lee 2004] Lee, G.Y.; Kim, N.H.; Zhao, Z.S.; Cha, B.S.; Kim, Y.S. Peroxisomal-proliferator-activated receptor alpha activates transcription of the rat hepatic malonyl-CoA decarboxylase gene: a key regulation of malonyl-CoA level (2004), Biochem. J., 378, 983-990.
[An 1999] An, J.H.; Lee, G.Y.; Song, J.H.; Lee, D.W.; Kim, Y.S. Properties of malonyl-CoA decarboxylase from Rhizobium trifolii (1999), J. Biochem. Mol. Biol., 32, 414-418.
[Lee 2002] Lee, G.Y.; Bahk, Y.Y.; Kim, Y.S. Rat malonyl-CoA decarboxylase; cloning, expression in E. coli and its biochemical characterization (2002), J. Biochem. Mol. Biol., 35, 213-219.
[Saha 2000] Saha, A.K.; Schwarsin, A.J.; Roduit, R.; Masse, F.; Kaushik, V.; Tornheim, K.; Prentki, M.; Ruderman, N.B. Activation of malonyl-CoA decarboxylase in rat skeletal muscle by contraction and the AMP-activated protein kinase activator 5-aminoimidazole-4-carboxamide-1-beta-D-ribofuranoside (2000), J. Biol. Chem., 275, 24279-24283.
[Mulder 2001] Mulder, H.; Lu, D.; Finley IV, J.; An, J.; Cohen, J.; Antinozzi, P.A.; McGarry, J.D.; Newgard, C.B. Overexpression of a modified human malonyl-CoA decarboxylase blocks the glucose-induced increase in malonyl-CoA level but has no impact on insulin secretion in INS-1-derived (832/13) beta-cells (2001), J. Biol. Chem., 276, 6479-6484.
[Campbell 2002] Campbell, F.M.; Kozak, R.; Wagner, A.; Altarejos, J.Y.; Dyck, J.R.B.; Belke, D.D.; Severson, D.L.; Kelly, D.P.; Lopaschuk, G.D. A role for peroxisome proliferator-activated receptor alpha (PPARalpha) in the control of cardiac malonyl-CoA levels. Reduced fatty acid oxidation rates and increased glucose oxidation rates in the hearts of mice lacking PPARalpha are associated with higher concentrations of malonyl-CoA and reduced expression of malonyl-CoA decarboxylase (2002), J. Biol. Chem., 277, 4098-4103.
[Gao 1999] Gao, J.; Waber, L.; Bennett, M.J.; Gibson, K.M.; Cohen, J.C. Cloning and mutational analysis of human malonyl-coenzyme A decarboxylase (1999), J. Lipid Res., 40, 178-182.
[Zhou 2004] Zhou, D.; Yuen, P.; Chu, D.; Thon, V.; McConnell, S.; Brown, S.; Tsang, A.; Pena, M.; Russell, A.; Cheng, J.F.; Nadzan, A.M.; Barbosa, M.S.; Dyck, J.R.B.; Lopaschuk, G.D.; Yang, G. Expression, purification, and characterization of human malonyl-CoA decarboxylase (2004), Protein Expr. Purif., 34, 261-269.
[Kuhl 2006] Kuhl, J.E.; Ruderman, N.B.; Musi, N.; Goodyear, L.J.; Patti, M.E.; Crunkhorn, S.; Dronamraju, D.; Thorell, A.; Nygren, J.; Ljungkvist, O.; Degerblad, M.; Stahle, A.; Brismar, T.B.; Andersen, K.L.; Saha, A.K.; Efendic, S.; Bavenholm, P.N. Exercise training decreases the concentration of malonyl-CoA and increases the expression and activity of malonyl-CoA decarboxylase in human muscle (2006), Am. J. Physiol. Endocrinol. Metab., 290, E1296-E1303.
[Wang 2007] Wang, X.; Stanley, W.C.; Brunengraber, H.; Kasumov, T. Assay of the activity of malonyl-coenzyme A decarboxylase by gas chromatography-mass spectrometry (2007), Anal. Biochem., 363, 169-174.
[Patel 2007] Patel, M.R.; Talele, T.T. 3D-QSAR studies on malonyl coenzyme A decarboxylase inhibitors (2007), Bioorg. Med. Chem., 15, 4470-4481.
[Wallace 2007] Wallace, D.M.; Haramura, M.; Cheng, J.F.; Arrhenius, T.; Nadzan, A.M. Novel trifluoroacetophenone derivatives as malonyl-CoA decarboxylase inhibitors (2007), Bioorg. Med. Chem. Lett., 17, 1127-1130.
[Kim 2006] Kim, H.J.; Zhao, Z.S.; Lee, Y.J.; Shim, W.S.; Kim, S.K.; Ahn, C.W.; Park, C.W.; Lee, H.C.; Cha, B.S. Tissue-specific regulation of malonyl-CoA decarboxylase activity in OLETF rats (2006), Diabetes Obes. Metab., 8, 175-183.
[Cheng 2006a] Cheng, J.F.; Chen, M.; Wallace, D.; Tith, S.; Haramura, M.; Liu, B.; Mak, C.C.; Arrhenius, T.; Reily, S.; Brown, S.; Thorn, V.; Harmon, C.; Barr, R.; Dyck, J.R.; Lopaschuk, G.D.; Nadzan, A.M. Synthesis and structure-activity relationship of small-molecule malonyl coenzyme A decarboxylase inhibitors (2006), J. Med. Chem., 49, 1517-1525.
[Cheng 2006b] Cheng, J.F.; Huang, Y.; Penuliar, R.; Nishimoto, M.; Liu, L.; Arrhenius, T.; Yang, G.; Oleary, E.; Barbosa, M.; Barr, R.; Dyck, J.R.; Lopaschuk, G.D.; Nadzan, A.M. Discovery of potent and orally available malonyl-CoA decarboxylase inhibitors as cardioprotective agents (2006), J. Med. Chem., 49, 4055-4058.
[Nam 2006] Nam, H.W.; Lee, G.Y.; Kim, Y.S. Mass spectrometric identification of K210 essential for rat malonyl-CoA decarboxylase catalysis (2006), J. Proteome Res., 5, 1398-1406.
[Lo 2008] Lo, M.C.; Wang, M.; Kim, K.W.; Busby, J.; Yamane, H.; Zondlo, J.; Yuan, C.; Young, S.W.; Xiao, S.H. A highly sensitive high-throughput luminescence assay for malonyl-CoA decarboxylase (2008), Anal. Biochem., 376, 122-130.
[Saggerson 2008] Saggerson, D. Malonyl-CoA, a key signaling molecule in mammalian cells (2008), Annu. Rev. Nutr., 28, 253-272.
[Ussher 2008] Ussher, J.R.; Lopaschuk, G.D. The malonyl CoA axis as a potential target for treating ischaemic heart disease (2008), Cardiovasc. Res., 79, 259-268.
[Koves 2008] Koves, T.R.; Ussher, J.R.; Noland, R.C.; Slentz, D.; Mosedale, M.; Ilkayeva, O.; Bain, J.; Stevens, R.; Dyck, J.R.; Newgard, C.B.; Lopaschuk, G.D.; Muoio, D.M. Mitochondrial overload and incomplete fatty acid oxidation contribute to skeletal muscle insulin resistance (2008), Cell Metab., 7, 45-56.
[Lopez 2008] Lopez, M.; Vidal-Puig, A. Brain lipogenesis and regulation of energy metabolism (2008), Curr. Opin. Clin. Nutr. Metab. Care, 11, 483-490.
[Bouzakri 2008] Bouzakri, K.; Austin, R.; Rune, A.; Lassman, M.E.; Garcia-Roves, P.M.; Berger, J.P.; Krook, A.; Chibalin, A.V.; Zhang, B.B.; Zierath, J.R. Malonyl coenzyme A decarboxylase regulates lipid and glucose metabolism in human skeletal muscle (2008), Diabetes, 57, 1508-1516.
[Lane 2008] Lane, M.D.; Wolfgang, M.; Cha, S.; Dai, Y. Regulation of food intake and energy expenditure by hypothalamic malonyl-CoA (2008), Int. J. Obes., 32, S49-S54.
[Pimenta 2008] Pimenta, A.S.; Gaidhu, M.P.; Habib, S.; So, M.; Fediuc, S.; Mirpourian, M.; Musheev, M.; Curi, R.; Ceddia, R.B. Prolonged exposure to palmitate impairs fatty acid oxidation despite activation of AMP-activated protein kinase in skeletal muscle cells (2008), J. Cell. Physiol., 217, 478-485.
[Li 2008] Li, J.; Lei, B.; Liu, H.; Li, S.; Yao, X.; Liu, M.; Gramatica, P. QSAR study of malonyl-CoA decarboxylase inhibitors using GA-MLR and a new strategy of consensus modeling (2008), J. Comput. Chem., 29, 2636-2647.
[Yatscoff 2008] Yatscoff, M.A.; Jaswal, J.S.; Grant, M.R.; Greenwood, R.; Lukat, T.; Beker, D.L.; Rebeyka, I.M.; Lopaschuk, G.D. Myocardial hypertrophy and the maturation of fatty acid oxidation in the newborn human heart (2008), Pediatr. Res., 64, 643-647.
[Singh 2009] Singh, P.; Kumar, R.; Sharma, B.; Prabhakar, Y. Topological descriptors in modeling malonyl coenzyme A decarboxylase inhibitory activity: N-alkyl-N-(1,1,1,3,3,3-hexafluoro-2-hydroxypropylphenyl) amide derivatives (2009), J. Enzyme Inhib. Med. Chem., 24, 77-85.
[Zhou 2009] Zhou, W.; Tu, Y.; Simpson, P.J.; Kuhajda, F.P. Malonyl-CoA decarboxylase inhibition is selectively cytotoxic to human breast cancer cells (2009), Oncogene, 28, 2979-2987.
[Robbel 2011] Robbel, L.; Helmetag, V.; Knappe, T.A.; Marahiel, M.A. Consecutive enzymatic modification of ornithine generates the hydroxamate moieties of the siderophore erythrochelin (2011), Biochemistry, 50, 6073-6080.
[Tang 2010] Tang, H.; Yan, Y.; Feng, Z.; de Jesus, R.K.; Yang, L.; Levorse, D.A.; Owens, K.A.; Akiyama, T.E.; Bergeron, R.; Castriota, G.A.; Doebber, T.W.; Ellsworth, K.P.; Lassman, M.E.; Li, C.; Wu, M.S.; Zhang, B.B.; Chapman, K.T.; Mills, S.G.; Berger, J.P.; Pasternak, A. Design and synthesis of a new class of malonyl-CoA decarboxylase inhibitors with anti-obesity and anti-diabetic activities (2010), Bioorg. Med. Chem. Lett., 20, 6088-6092.
[Samokhvalov 2012] Samokhvalov, V.; Ussher, J.R.; Fillmore, N.; Armstrong, I.K.; Keung, W.; Moroz, D.; Lopaschuk, D.G.; Seubert, J.; Lopaschuk, G.D. Inhibition of malonyl-CoA decarboxylase reduces the inflammatory response associated with insulin resistance (2012), Am. J. Physiol. Endocrinol. Metab., 303, E1459-E1468.
[Polinati 2015] Polinati, P.P.; Valanne, L.; Tyni, T. Malonyl-CoA decarboxylase deficiency: long-term follow-up of a patient new clinical features and novel mutations (2015), Brain Dev., 37, 107-113.
[Aparicio 2013] Aparicio, D.; Perez-Luque, R.; Carpena, X.; Diaz, M.; Ferrer, J.C.; Loewen, P.C.; Fita, I. Structural asymmetry and disulfide bridges among subunits modulate the activity of human malonyl-CoA decarboxylase (2013), J. Biol. Chem., 288, 11907-11919.
[Froese 2013] Froese, D.S.; Forouhar, F.; Tran, T.H.; Vollmar, M.; Kim, Y.S.; Lew, S.; Neely, H.; Seetharaman, J.; Shen, Y.; Xiao, R.; Acton, T.B.; Everett, J.K.; Cannone, G.; Puranik, S.; Savitsky, P.; Krojer, T.; Pilka, E.S.; Kiyani, W.; Lee, W.H.; Marsden, B.D.; von Delft, F.; Allerston, C.K.; Spagnolo, L.; Gileadi, O.; , M. Crystal structures of malonyl-coenzyme A decarboxylase provide insights into its catalytic mechanism and disease-causing mutations (2013), Structure, 21, 1182-1192.
[Hwang 2015] Hwang, I.W.; Makishima, Y.; Suzuki, T.; Kato, T.; Park, S.; Terzic, A.; Chung, S.K.; Park, E.Y. Phosphorylation of Ser-204 and Tyr-405 in human malonyl-CoA decarboxylase expressed in silkworm Bombyx mori regulates catalytic decarboxylase activity (2015), Appl. Microbiol. Biotechnol., 99, 8977-8986 .
[Rodriguez 2014] Rodriguez, S.; Ellis, J.M.; Wolfgang, M.J. Chemical-genetic induction of malonyl-CoA decarboxylase in skeletal muscle (2014), BMC Biochem., 15, 20 .
[Wu 2014] Wu, H.; Zhu, Q.; Cai, M.; Tong, X.; Liu, D.; Huang, J.; Yang, G.; Jiang, Y. Effect of inhibiting malonyl-CoA decarboxylase on cardiac remodeling after myocardial infarction in rats (2014), Cardiology, 127, 236-244 .
[Ussher 2016] Ussher, J.R.; Fillmore, N.; Keung, W.; Zhang, L.; Mori, J.; Sidhu, V.K.; Fukushima, A.; Gopal, K.; Lopaschuk, D.G.; Wagg, C.S.; Jaswal, J.S.; Dyck, J.R.; Lopaschuk, G.D. Genetic and pharmacological inhibition of malonyl CoA decarboxylase does not exacerbate age-related insulin resistance in mice (2016), Diabetes, 65, 1883-1891 .
[Jagdale 2017] Jagdale, D.; Ramaa, C. Design, synthesis and in vitro evaluation of some small molecules malonyl CoA decarboxylase inhibitors containing pyrazoline scaffold and study of their binding interactions with malonyl CoA decarboxylase via preliminary docking simulation (2017), Med. Chem. Res., 26, 2127-2140 .
[Ling 2016] Ling, B.; Liu, Y.; Li, X.; Wang, Z.; Bi, S. Identification of the active site of human mitochondrial malonyl-coenzyme A decarboxylase A combined computational study (2016), Proteins, 84, 792-802 .